A biosynthetic gene cluster
Organism: Acinetobacter baumannii (NCBI taxon 470)
Biosynthetic class: saccharide
Locus: MH190222.1
Annotation: completeness unknown, quality questionable.

Genes, in cluster order
fkpA (AWL83845.1; 244 aa, - strand): FkpA
wzc (AWL83827.1; 727 aa, - strand): Wzc. predicted role: biosynthetic, additional
wzb (AWL83828.1; 142 aa, - strand): Wzb
wza (AWL83829.1; 372 aa, - strand): Wza. predicted role: transport; domains Poly_export
gna (AWL83830.1; 429 aa, + strand): Gna. predicted role: biosynthetic, additional
gne2 (AWL83831.1; 346 aa, + strand): Gne2. predicted role: biosynthetic, additional; domain order NAD_binding_4
atr18 (AWL83832.1; 182 aa, + strand): Atr18. predicted role: biosynthetic, additional
wzx (AWL83833.1; 391 aa, + strand): Wzx. predicted role: biosynthetic, additional; domains Polysacc_synt
wzy (AWL83834.1; 380 aa, + strand): Wzy
gtr2 (AWL83835.1; 381 aa, + strand): Gtr2. predicted role: biosynthetic, additional; domains Glycos_transf_1
itrA1 (AWL83836.1; 202 aa, + strand): ItrA1. predicted role: biosynthetic, additional; domains Bac_transf
qhbC (AWL83837.1; 219 aa, + strand): QhbC
qhbB (AWL83838.1; 391 aa, + strand): QhbB. predicted role: biosynthetic, additional; domains DegT_DnrJ_EryC1
gdr (AWL83839.1; 625 aa, + strand): Gdr. predicted role: biosynthetic, additional; domains Polysacc_synt_2, RmlD_sub_bind
galU (AWL83840.1; 291 aa, + strand): GalU. predicted role: biosynthetic, additional
ugd (AWL83841.1; 424 aa, + strand): Ugd. predicted role: biosynthetic, additional
gpi (AWL83842.1; 555 aa, + strand): Gpi
pgm (AWL83843.1; 457 aa, - strand): Pgm
lldP (AWL83844.1; 571 aa, + strand): LldP

References: PMID 30102147

This cluster makes K53 capsular polysaccharide (MIBiG BGC0001947).

Compounds
K53 capsular polysaccharide